SLC22A17: innate immunity interactions
Curated in InnateDB. Organism: Homo sapiens.

- SLC22A17 interacts with LCN2 (physical association). anti tag coimmunoprecipitation, fibroblast, kidney, PMID 17253959